Equation: 3,3'-di-O-methyl-4alpha-mannobiose + S-adenosyl-L-methionine = 1,3,3'-tri-O-methyl-4alpha-mannobiose + S-adenosyl-L-homocysteine + H(+)
Left side:
- 3,3'-di-O-methyl-4alpha-mannobiose [α-D-Man3Me-(1→4)-α-D-Man3Me]: CHEBI:145745; formula C14H26O11, charge 0; SMILES CO[C@@H]1[C@H](O)[C@@H](O[C@H]2[C@H](OC)[C@H](O)[C@@H](O)O[C@@H]2CO)O[C@H](CO)[C@H]1O
- S-adenosyl-L-methionine [S-adenosyl-L-methionine zwitterion]: CHEBI:59789; formula C15H23N6O5S, charge 1; SMILES C[S+](CC[C@H]([NH3+])C(=O)[O-])C[C@H]1O[C@@H](n2cnc3c(N)ncnc32)[C@H](O)[C@@H]1O
Right side:
- 1,3,3'-tri-O-methyl-4alpha-mannobiose [1,3,3'-tri-O-methyl-4α-mannobiose]: CHEBI:145746; formula C15H28O11, charge 0; SMILES CO[C@H]1O[C@H](CO)[C@@H](O[C@@H]2O[C@H](CO)[C@@H](O)[C@H](OC)[C@@H]2O)[C@H](OC)[C@@H]1O
- S-adenosyl-L-homocysteine [S-adenosyl-L-homocysteine zwitterion]: CHEBI:57856; formula C14H20N6O5S, charge 0; SMILES Nc1ncnc2c1ncn2[C@@H]1O[C@H](CSCC[C@H]([NH3+])C(=O)[O-])[C@@H](O)[C@H]1O
- H(+) [hydron]: CHEBI:15378; formula H, charge 1; SMILES [H+]
Reaction SMILES (left to right): CO[C@@H]1[C@H](O)[C@@H](O[C@H]2[C@H](OC)[C@H](O)[C@@H](O)O[C@@H]2CO)O[C@H](CO)[C@H]1O.C[S+](CC[C@H]([NH3+])C(=O)[O-])C[C@H]1O[C@@H](N2C=NC3=C2N=CN=C3N)[C@H](O)[C@@H]1O>>CO[C@H]1O[C@H](CO)[C@@H](O[C@@H]2O[C@H](CO)[C@@H](O)[C@H](OC)[C@@H]2O)[C@H](OC)[C@@H]1O.NC1=NC=NC2=C1N=CN2[C@@H]1O[C@H](CSCC[C@H]([NH3+])C(=O)[O-])[C@@H](O)[C@H]1O.[H+]
Status: approved, chemically balanced.

Enzymes curated in Swiss-Prot (1 proteins, 1 organisms):
- Mycolicibacterium hassiacum (strain DSM 44199 / CIP 105218 / JCM 12690 / 3849) (Mycobacterium hassiacum): meT1 (K5B7F3; physiological direction left-to-right; experimental; PMID:30606802)

Literature: PMID:30606802

Enzyme classification: EC 2.1.1.365, MMP 1-O-methyltransferase
Cross-references: MetaCyc RXN-21046; KEGG R12632
Rhea entry RHEA:62408.
